GTF2H1 (Homo sapiens): relations recorded in Comparative Toxicogenomics Database
This database curates links between chemicals and genes. Its gene-to-gene pairs are inferred by rule, often only because both genes are linked to the same chemical, so the cited papers may not show a direct effect.

GTF2H1 has its expression controlled by NOG [PMID 27188386].
GTF2H1 has its state changed by CES1 [PMID 18499340, 19117987]; OGA; TNF [PMID 19117987].
GTF2H1 is affected by 2,2',4,4'-Tetrabromodiphenyl ether [PMID 31675489]; 2,4,6-tribromophenol [PMID 31675489]; 2,4-dibromophenyl 2,4,6-tribromophenyl ether [PMID 31675489]; 3,3',5,5'-tetrabromobisphenol A [PMID 31675489]; 5-aza-2'-deoxycytidine [PMID 19117987]; L-ascorbic acid [PMID 17639512]; Manganese [PMID 17175027]; N(alpha)-methyl-L-tryptophan [PMID 31054353]; Silver [PMID 26014281]; Zinc deficiency [PMID 18593933]; acrylamide [PMID 28959563, 32763439]; aflatoxin B1 [PMID 27153756]; aluminium sulfate (anhydrous) [PMID 15961160]; benzo[a]pyrene [PMID 27901495]; benzo[a]pyrene diol epoxide I [PMID 18085531, 19150397]; bisphenol A [PMID 31601247, 31675489]; cobalt dichloride [PMID 19376846]; coumarin [PMID 35688186]; cyclosporin A [PMID 20106945]; dicrotophos [PMID 28302478]; dorsomorphin [PMID 27188386]; doxorubicin [PMID 29803840]; enzyme inhibitor [PMID 23301498]; fulvestrant [PMID 31601247]; geraniol [PMID 27683099].
GTF2H1 is affected by hydrogen peroxide [PMID 20044591]; manganese(II) chloride [PMID 17175027]; methyl methanesulfonate [PMID 23649840, 26011545]; nickel atom [PMID 23195993]; ozone [PMID 35430440]; p-chloromercuribenzoic acid [PMID 26272509, 27188386]; paracetamol [PMID 21420995]; phenylmercury acetate [PMID 26272509, 27188386]; quercetin [PMID 17639512]; sodium arsenite [PMID 28595984]; trichostatin A [PMID 24935251]; valproic acid [PMID 17292431, 23179753, 25979313, 29154799]; zidovudine [PMID 21192964].
GTF2H1 is in a complex with IER3.